Pathway figure: Predicted biosynthetic pathway for the alkylcitric acids
Paper: Biosynthesis of Alkylcitric Acids in Aspergillus niger Involves Both Co-localized and Unlinked Genes. Sylvester Palys, et al. Front Microbiol. 2020;11:1378. PMC7338620, F5

Caption: Predicted biosynthetic pathway for the alkylcitric acids. The solid box represents building blocks of hexylcitric acid, which were not detected in this work. Dashed boxes indicate compounds which were detected by mass spectrometry; all other compounds were purified and identified by NMR. Solid arrows indicate steps for which the products were purified and their structures resolved by NMR. Dashed arrows indicate steps for which the products were determined with MS by comparison to published compounds. Yields indicated with an asterisk (*) represent amounts obtained from the SP1 (akcROE) strain; all other amounts represent yields obtained from the SP2 (akcROE hadAOE) strain.
